Fas-induced apoptotic signalling pathway
Fas death receptor signalling: roles of Bid and XIAP. T Kaufmann, et al. Cell Death Differ. 2012 Jan;19(1):42-50. PMC3252833, F1

Fas-induced apoptotic signalling pathway. Whereas in the so-called type 1 cells (e.g. thymocytes, resting T lymphocytes), activation of Fas rapidly proceeds from caspase-8 activation to effector caspases (-3 and -7) activation and cell demolition, this direct pathway is relatively ineffective in type 2 cells (e.g. hepatocytes, pancreatic β-cells). In the latter, Fas-induced apoptosis requires caspase-8-mediated proteolytic processing of Bid into tBid, which transmits the apoptotic signal to the Bcl-2-regulated apoptotic pathway, activating Bax/Bak, thereby triggering MOMP with release of apoptogenic proteins. These include cytochrome c, required for apoptosome formation and caspase-9 activation, as well as Smac/DIABLO, an antagonist of XIAP. XIAP is a potent inhibitor of active effector caspases, and thus constitutes an important attenuator of Fas-induced apoptosis signalling in type 2 cells

Possible Homo sapiens genes, matched automatically to the figure's text: FAS, BID, BCL2, CASP3, BAX, XIAP, CASP9
